Gonadotropin-releasing hormone receptor (GNRHR, UniProt P30968)

Organism: Homo sapiens

Regulation:
Progonadoliberin-1 activates (+) Gonadotropin-releasing hormone receptor
Gonadotropin-releasing hormone receptor activates (+) Guanine nucleotide-binding protein alpha
Gonadotropin-releasing hormone receptor activates (+) Guanine nucleotide-binding protein subunit alpha-11

Function:
Receptor for gonadotropin releasing hormone (GnRH) that mediates the action of GnRH to stimulate the secretion of the gonadotropic hormones luteinizing hormone (LH) and follicle-stimulating hormone (FSH). This receptor mediates its action by association with G-proteins that activate a phosphatidylinositol-calcium second messenger system. Isoform 2 may act as an inhibitor of GnRH-R signaling.